Organism: Homo sapiens
General function: Involved in acetylcholine receptor activity
Specific function: After binding acetylcholine, the AChR responds by an extensive change in conformation that affects all subunits and leads to opening of an ion-conducting channel across the plasma membrane

## Associated metabolites
Ethanol (PMID 23641218, 19270242)

Protein: Neuronal acetylcholine receptor subunit alpha-5 (gene CHRNA5, UniProt P30532, HMDBP12045, locus 15q24)